Complex: GATOR1 complex
Organism: Homo sapiens
Complex Portal accession: CPX-6226
Assembly: Heterotrimer

GTPase activating complex which functions as an inhibitor of the amino acid-sensing branch of the mTORC1 pathway. In response to amino acid depletion, the complex strongly increases GTP hydrolysis by RRAGA or RRAGB within heterodimeric Rag complexes (CPX-2513, CPX-2514, CPX-2542, CPX-767) converting them to their inactive GDP-bound form. This releases mTORC1 (CPX-503) from the lysosomal surface and inhibits mTORC1 signaling The GATOR1 complex is negatively regulated by GATOR2 (CPX-6227).

Gene Ontology: GATOR1 complex (GO:1990130); lysosomal membrane (GO:0005765); negative regulation of TORC1 signaling (GO:1904262)

Components:
DEPDC5 (GATOR1 complex protein DEPDC5, UniProt O75140), 1 copy
NPRL3 (GATOR1 complex protein NPRL3, UniProt Q12980), 1 copy
NPRL2 (GATOR1 complex protein NPRL2, UniProt Q8WTW4), 1 copy

Reactome: R-HSA-9638242
PDB structures: 6cet
EMDB maps: EMD-7465
Evidence: physical interaction evidence used in manual assertion (ECO:0000353); intact:EBI-16763161
References: PMID 23723238